MCH2 receptor
Class: G protein-coupled receptor
Family: Melanin-concentrating hormone receptors
Genes: human MCHR2

Ligands:
Endogenous: melanin-concentrating hormone [PMCH|Pmch|Pmch] (agonist, full agonist; pIC50 8.2-9.2; human; PMID 11404457)
Ac-hMCH-(6-16)-NH2 (agonist, full agonist; pIC50 8.4-8.8; human; PMID 12009900)
MCH (salmon) (agonist, full agonist; pIC50 6.2-7.1; human; PMID 11459838, 11404457)
[Phe13,Tyr19]MCH (agonist, full agonist; pIC50 8.4-9.2; human; PMID 11459838, 11404457)
ATC0065 (antagonist; pIC50 5.8-5.9; human; PMID 15677346)
[Ava9,10,Ava14,15]-Ac-hMCH6-16-NH2 (antagonist; pIC50 7.3; human; PMID 12009900)
compound 38 [PMID: 22123324] (antagonist, selective; pIC50 9.0; human; PMID 22123324)